MNXR186761: reaction in the MetaNetX namespace

Reaction: (2R,3E)-phycocyanobilin + H(+) + an [L-cysteine desulfurase] = Beta-C-phycocyanin-PCB82
Mass and charge balanced.
Compounds:
- (2R,3E)-phycocyanobilin (MNXM1100591; metacycM:CPD-17222), C33H36N4O6, charge -2, SMILES C/C=C1C(=C/C2=C(C)C(CCC(=O)[O-])=C(/C=C3\N=C(/C=C4\NC(=O)C(CC)=C4C)C(C)=C3CCC(=O)[O-])N2)/NC(=O)[C@@H]/1C
- H(+) (MNXM1; mnx:PROTON), H, charge 1, SMILES [H+]
- an [L-cysteine desulfurase] (MNXM6308; metacycM:L-Cysteine-Desulfurases), C3H5NOS*2, charge 0, SMILES [*]N[C@@H](CS)C([*])=O
- Beta-C-phycocyanin-PCB82 (MNXM1101063; seedM:cpd36678), C36H42N5O7S*2, charge -1, SMILES [*][NH2+][C@@H](CSC(C)C1/C(=C/C2=C(C)C(CCC(=O)[O-])=C(/C=C3\N=C(/C=C4\NC(=O)C(CC)=C4C)C(C)=C3CCC(=O)[O-])N2)NC(=O)[C@@H]1C)C([*])=O

The same reaction in each source database:
- ModelSEED rxn46240: Beta-C-phycocyanin-PCB82 = L-Cysteine-Desulfurases + (2R,3E)-phycocyanobilin
